Relations of Homo sapiens TGS1 in Comparative Toxicogenomics Database, through Pathway Commons

TGS1 is affected by FR900359 [PMID 37730182]; aflatoxin B1 [PMID 19770486, 22100608, 27153756]; all-trans-retinoic acid [PMID 33167477]; aristolochic acid A [PMID 33212167]; benzo[a]pyrene diol epoxide I [PMID 20018196]; bisphenol A [PMID 31601247]; caffeine [PMID 35688186]; cisplatin [PMID 27392435]; colforsin daropate hydrochloride [PMID 16751804]; coumarin [PMID 35688186]; ethyl methanesulfonate [PMID 23649840]; formaldehyde [PMID 20655997]; fulvestrant [PMID 31601247]; indometacin [PMID 16984733]; methyl methanesulfonate [PMID 23649840]; methylmercury chloride [PMID 28001369]; paracetamol [PMID 22230336]; temozolomide [PMID 31758290].